iAF1260b: Transport, Inner Membrane (part 1 of 2)
Organism: Escherichia coli str. K-12 substr. MG1655
312 reactions and 232 genes.
The model file names no subsystems; reactions are grouped by the subsystem or pathway that their identifiers have in BiGG, VMH, KEGG or MetaCyc, so a group may be only a fragment of its pathway.

1. 1,2 diacylglycerol transport via flipping (periplasm to cytoplasm, n-C12:0)
   1,2-Diacyl-sn-glycerol (didodecanoyl, n-C12:0) [periplasm] => 1,2-Diacyl-sn-glycerol (didodecanoyl, n-C12:0) [cytosol]

2. 1,2 diacylglycerol transport via flipping (periplasm to cytoplasm, n-C14:0)
   1,2-Diacyl-sn-glycerol (ditetradecanoyl, n-C14:0) [periplasm] => 1,2-Diacyl-sn-glycerol (ditetradecanoyl, n-C14:0) [cytosol]

3. 1,2 diacylglycerol transport via flipping (periplasm to cytoplasm, n-C14:1)
   1,2-Diacyl-sn-glycerol (ditetradec-7-enoyl, n-C14:1) [periplasm] => 1,2-Diacyl-sn-glycerol (ditetradec-7-enoyl, n-C14:1) [cytosol]

4. 1,2 diacylglycerol transport via flipping (periplasm to cytoplasm, n-C16:0)
   1,2-Diacyl-sn-glycerol (dihexadecanoyl, n-C16:0) [periplasm] => 1,2-Diacyl-sn-glycerol (dihexadecanoyl, n-C16:0) [cytosol]

5. 1,2 diacylglycerol transport via flipping (periplasm to cytoplasm, n-C16:1)
   1,2-Diacyl-sn-glycerol (dihexadec-9-enoyl, n-C16:1) [periplasm] => 1,2-Diacyl-sn-glycerol (dihexadec-9-enoyl, n-C16:1) [cytosol]

6. 1,2 diacylglycerol transport via flipping (periplasm to cytoplasm, n-C18:0)
   1,2-Diacyl-sn-glycerol (dioctadecanoyl, n-C18:0) [periplasm] => 1,2-Diacyl-sn-glycerol (dioctadecanoyl, n-C18:0) [cytosol]

7. 1,2 diacylglycerol transport via flipping (periplasm to cytoplasm, n-C18:1)
   1,2-Diacyl-sn-glycerol (dioctadec-11-enoyl, n-C18:1) [periplasm] => 1,2-Diacyl-sn-glycerol (dioctadec-11-enoyl, n-C18:1) [cytosol]

8. (R)-Propane-1,2-diol facilitated transport (periplasm)
   (R)-Propane-1,2-diol [periplasm] <=> (R)-Propane-1,2-diol [cytosol]

9. (S)-Propane-1,2-diol facilitated transport (periplasm)
   (S)-Propane-1,2-diol [periplasm] <=> (S)-Propane-1,2-diol [cytosol]

10. 1,4-alpha-D-glucan transport via ABC system (periplasm)
   1,4-alpha-D-glucan [periplasm] + ATP [cytosol] + H2O [cytosol] => 1,4-alpha-D-glucan [cytosol] + ADP [cytosol] + H+ [cytosol] + Phosphate [cytosol]
   Genes: malE [b4034] and malG [b4032] and malK [b4035] and malF [b4033]

11. 2,3-diaminopropionate transport in via proton symport
   2,3-diaminopropionate [periplasm] + H+ [periplasm] => 2,3-diaminopropionate [cytosol] + H+ [cytosol]

12. 2-Acyl-sn-glycero-3-phosphatidate (n-C12:0) transporter via facilitated diffusion (periplasm)
   2-dodecanoyl-sn-glycerol 3-phosphate [periplasm] => 2-dodecanoyl-sn-glycerol 3-phosphate [cytosol]
   Genes: lplT [b2835]

13. 2-Acyl-sn-glycero-3-phosphatidate (n-C14:0) transporter via facilitated diffusion (periplasm)
   2-tetradecanoyl-sn-glycerol 3-phosphate [periplasm] => 2-tetradecanoyl-sn-glycerol 3-phosphate [cytosol]
   Genes: lplT [b2835]

14. 2-Acyl-sn-glycero-3-phosphatidate (n-C14:1) transporter via facilitated diffusion (periplasm)
   2-tetradec-7-enoyl-sn-glycerol 3-phosphate [periplasm] => 2-tetradec-7-enoyl-sn-glycerol 3-phosphate [cytosol]
   Genes: lplT [b2835]

15. 2-Acyl-sn-glycero-3-phosphatidate (n-C16:0) transporter via facilitated diffusion (periplasm)
   2-hexadecanoyl-sn-glycerol 3-phosphate [periplasm] => 2-hexadecanoyl-sn-glycerol 3-phosphate [cytosol]
   Genes: lplT [b2835]

16. 2-Acyl-sn-glycero-3-phosphatidate (n-C16:1) transporter via facilitated diffusion (periplasm)
   2-hexadec-9-enoyl-sn-glycerol 3-phosphate [periplasm] => 2-hexadec-9-enoyl-sn-glycerol 3-phosphate [cytosol]
   Genes: lplT [b2835]

17. 2-Acyl-sn-glycero-3-phosphatidate (n-C18:0) transporter via facilitated diffusion (periplasm)
   2-octadecanoyl-sn-glycerol 3-phosphate [periplasm] => 2-octadecanoyl-sn-glycerol 3-phosphate [cytosol]
   Genes: lplT [b2835]

18. 2-Acyl-sn-glycero-3-phosphatidate (n-C18:1) transporter via facilitated diffusion (periplasm)
   2-octadec-11-enoyl-sn-glycerol 3-phosphate [periplasm] => 2-octadec-11-enoyl-sn-glycerol 3-phosphate [cytosol]
   Genes: lplT [b2835]

19. 2-Acyl-sn-glycero-3-phosphoethanolamine (n-C12:0) transporter via facilitated diffusion (periplasm)
   2-Acyl-sn-glycero-3-phosphoethanolamine (n-C12:0) [periplasm] => 2-Acyl-sn-glycero-3-phosphoethanolamine (n-C12:0) [cytosol]
   Genes: lplT [b2835]

20. 2-Acyl-sn-glycero-3-phosphoethanolamine (n-C14:0) transporter via facilitated diffusion (periplasm)
   2-Acyl-sn-glycero-3-phosphoethanolamine (n-C14:0) [periplasm] => 2-Acyl-sn-glycero-3-phosphoethanolamine (n-C14:0) [cytosol]
   Genes: lplT [b2835]

21. 2-Acyl-sn-glycero-3-phosphoethanolamine (n-C14:1) transporter via facilitated diffusion (periplasm)
   2-Acyl-sn-glycero-3-phosphoethanolamine (n-C14:1) [periplasm] => 2-Acyl-sn-glycero-3-phosphoethanolamine (n-C14:1) [cytosol]
   Genes: lplT [b2835]

22. 2-Acyl-sn-glycero-3-phosphoethanolamine (n-C16:0) transporter via facilitated diffusion (periplasm)
   2-Acyl-sn-glycero-3-phosphoethanolamine (n-C16:0) [periplasm] => 2-Acyl-sn-glycero-3-phosphoethanolamine (n-C16:0) [cytosol]
   Genes: lplT [b2835]

23. 2-Acyl-sn-glycero-3-phosphoethanolamine (n-C16:1) transporter via facilitated diffusion (periplasm)
   2-Acyl-sn-glycero-3-phosphoethanolamine (n-C16:1) [periplasm] => 2-Acyl-sn-glycero-3-phosphoethanolamine (n-C16:1) [cytosol]
   Genes: lplT [b2835]

24. 2-Acyl-sn-glycero-3-phosphoethanolamine (n-C18:0) transporter via facilitated diffusion (periplasm)
   2-Acyl-sn-glycero-3-phosphoethanolamine (n-C18:0) [periplasm] => 2-Acyl-sn-glycero-3-phosphoethanolamine (n-C18:0) [cytosol]
   Genes: lplT [b2835]

25. 2-Acyl-sn-glycero-3-phosphoethanolamine (n-C18:1) transporter via facilitated diffusion (periplasm)
   2-Acyl-sn-glycero-3-phosphoethanolamine (n-C18:1) [periplasm] => 2-Acyl-sn-glycero-3-phosphoethanolamine (n-C18:1) [cytosol]
   Genes: lplT [b2835]

26. Acetaldehyde reversible transport (periplasm)
   Acetaldehyde [periplasm] <=> Acetaldehyde [cytosol]
   Genes: none (spontaneous)

27. 2-Acyl-sn-glycero-3-phosphoglycerol (n-C12:0) transporter via facilitated diffusion (periplasm)
   2-Acyl-sn-glycero-3-phosphoglycerol (n-C12:0) [periplasm] => 2-Acyl-sn-glycero-3-phosphoglycerol (n-C12:0) [cytosol]
   Genes: lplT [b2835]

28. 2-Acyl-sn-glycero-3-phosphoglycerol (n-C14:0) transporter via facilitated diffusion (periplasm)
   2-Acyl-sn-glycero-3-phosphoglycerol (n-C14:0) [periplasm] => 2-Acyl-sn-glycero-3-phosphoglycerol (n-C14:0) [cytosol]
   Genes: lplT [b2835]

29. 2-Acyl-sn-glycero-3-phosphoglycerol (n-C14:1) transporter via facilitated diffusion (periplasm)
   2-Acyl-sn-glycero-3-phosphoglycerol (n-C14:1) [periplasm] => 2-Acyl-sn-glycero-3-phosphoglycerol (n-C14:1) [cytosol]
   Genes: lplT [b2835]

30. 2-Acyl-sn-glycero-3-phosphoglycerol (n-C16:0) transporter via facilitated diffusion (periplasm)
   2-Acyl-sn-glycero-3-phosphoglycerol (n-C16:0) [periplasm] => 2-Acyl-sn-glycero-3-phosphoglycerol (n-C16:0) [cytosol]
   Genes: lplT [b2835]

31. 2-Acyl-sn-glycero-3-phosphoglycerol (n-C16:1) transporter via facilitated diffusion (periplasm)
   2-Acyl-sn-glycero-3-phosphoglycerol (n-C16:1) [periplasm] => 2-Acyl-sn-glycero-3-phosphoglycerol (n-C16:1) [cytosol]
   Genes: lplT [b2835]

32. 2-Acyl-sn-glycero-3-phosphoglycerol (n-C18:0) transporter via facilitated diffusion (periplasm)
   2-Acyl-sn-glycero-3-phosphoglycerol (n-C18:0) [periplasm] => 2-Acyl-sn-glycero-3-phosphoglycerol (n-C18:0) [cytosol]
   Genes: lplT [b2835]

33. 2-Acyl-sn-glycero-3-phosphoglycerol (n-C18:1) transporter via facilitated diffusion (periplasm)
   2-Acyl-sn-glycero-3-phosphoglycerol (n-C18:1) [periplasm] => 2-Acyl-sn-glycero-3-phosphoglycerol (n-C18:1) [cytosol]
   Genes: lplT [b2835]

34. 5-Dehydro-D-gluconate transport via proton symport, reversible (periplasm)
   5-Dehydro-D-gluconate [periplasm] + H+ [periplasm] <=> 5-Dehydro-D-gluconate [cytosol] + H+ [cytosol]
   Genes: idnT [b4265]

35. N-Acetyl-D-glucosamine transport via PEP:Pyr PTS  (periplasm)
   N-Acetyl-D-glucosamine [periplasm] + Phosphoenolpyruvate [cytosol] => N-Acetyl-D-glucosamine 6-phosphate [cytosol] + Pyruvate [cytosol]
   Genes: (ptsH [b2415] and nagE [b0679] and ptsI [b2416]) or (ptsI [b2416] and ptsH [b2415] and crr [b2417] and ptsG [b1101])

36. Pyruvate reversible transport via proton symport (periplasm)
   H+ [periplasm] + Pyruvate [periplasm] <=> H+ [cytosol] + Pyruvate [cytosol]

37. 2-oxoglutarate reversible transport via symport (periplasm)
   2-Oxoglutarate [periplasm] + H+ [periplasm] <=> 2-Oxoglutarate [cytosol] + H+ [cytosol]
   Genes: kgtP [b2587]

38. D-alanyl-D-alanine (DalaDala) transport via ABC system (periplasm)
   D-Alanyl-D-alanine [periplasm] + ATP [cytosol] + H2O [cytosol] => ADP [cytosol] + D-Alanyl-D-alanine [cytosol] + H+ [cytosol] + Phosphate [cytosol]
   Genes: (dppB [b3543] and dppF [b3540] and dppA [b3544] and dppC [b3542] and dppD [b3541]) or (ddpB [b1486] and ddpD [b1484] and ddpF [b1483] and ddpC [b1485] and ddpA [b1487])

39. Acetoacetate transport via proton symport  (periplasm)
   Acetoacetate [periplasm] + H+ [periplasm] <=> Acetoacetate [cytosol] + H+ [cytosol]
   Genes: atoE [b2223]

40. L-alanine transport via ABC system (periplasm)
   L-Alanine [periplasm] + ATP [cytosol] + H2O [cytosol] => ADP [cytosol] + L-Alanine [cytosol] + H+ [cytosol] + Phosphate [cytosol]
   Genes: livF [b3454] and livM [b3456] and livH [b3457] and livJ [b3460] and livG [b3455]

41. L-alanine transport in via proton symport (periplasm)
   L-Alanine [periplasm] + H+ [periplasm] <=> L-Alanine [cytosol] + H+ [cytosol]

42. L-alanine transport in via proton symport (periplasm)
   L-Alanine [periplasm] + H+ [periplasm] => L-Alanine [cytosol] + H+ [cytosol]
   Genes: cycA [b4208]

43. L-alanine transport in via sodium symport (periplasm)
   L-Alanine [periplasm] + Sodium [periplasm] => L-Alanine [cytosol] + Sodium [cytosol]
   Genes: yaaJ [b0007]

44. N-acetyl-D-mannosamine transport via PTS  (periplasm)
   N-Acetyl-D-mannosamine [periplasm] + Phosphoenolpyruvate [cytosol] => N-Acetyl-D-mannosamine 6-phosphate [cytosol] + Pyruvate [cytosol]
   Genes: ptsI [b2416] and ptsH [b2415] and manZ [b1819] and manY [b1818] and manX [b1817]

45. Aerobactin transport via ABC system (periplasm)
   Aerobactin [periplasm] + ATP [cytosol] + H2O [cytosol] => ADP [cytosol] + Aerobactin [cytosol] + H+ [cytosol] + Phosphate [cytosol]
   Genes: fhuD [b0152] and fhuB [b0153] and fhuC [b0151]

46. Allantoin transport in via proton symport (periplasm)
   Allantoin [periplasm] + H+ [periplasm] <=> Allantoin [cytosol] + H+ [cytosol]
   Genes: allW [b0511]

47. N-acetylmuramate transport via PEP:Pyr PTS (periplasm)
   N-Acetylmuramate [periplasm] + Phosphoenolpyruvate [cytosol] => N-acetylmuramate 6-phosphate [cytosol] + Pyruvate [cytosol]
   Genes: murP [b2429] and ptsI [b2416] and ptsH [b2415] and crr [b2417]

48. D-allose transport via ABC system (periplasm)
   D-Allose [periplasm] + ATP [cytosol] + H2O [cytosol] => ADP [cytosol] + D-Allose [cytosol] + H+ [cytosol] + Phosphate [cytosol]
   Genes: alsB [b4088] and alsA [b4087] and alsC [b4086]

49. N-acetylneuraminate proton symport (periplasm)
   N-Acetylneuraminate [periplasm] + H+ [periplasm] => N-Acetylneuraminate [cytosol] + H+ [cytosol]
   Genes: nanT [b3224]

50. L-ascorbate transport via PEP:Pyr PTS (periplasm)
   L-Ascorbate [periplasm] + Phosphoenolpyruvate [cytosol] => L-ascorbate-6-phosphate [cytosol] + Pyruvate [cytosol]
   Genes: ulaC [b4195] and ptsI [b2416] and ulaA [b4193] and ptsH [b2415] and ulaB [b4194]

51. L-asparagine transport via ABC system (periplasm)
   L-Asparagine [periplasm] + ATP [cytosol] + H2O [cytosol] => ADP [cytosol] + L-Asparagine [cytosol] + H+ [cytosol] + Phosphate [cytosol]

52. L-asparagine reversible transport via proton symport (periplasm)
   L-Asparagine [periplasm] + H+ [periplasm] <=> L-Asparagine [cytosol] + H+ [cytosol]
   Genes: ansP [b1453]

53. Arsenite efflux via ATP hydrolysis (periplasm), EC 3.6.3.16
   Arsenite [cytosol] + ATP [cytosol] + H2O [cytosol] => ADP [cytosol] + Arsenite [periplasm] + H+ [cytosol] + Phosphate [cytosol]
   Genes: arsB [b3502]

54. Butanesulfonate transport via ABC system (periplasm)
   ATP [cytosol] + Butanesulfonate [periplasm] + H2O [cytosol] => ADP [cytosol] + Butanesulfonate [cytosol] + H+ [cytosol] + Phosphate [cytosol]
   Genes: (tauA [b0365] and tauC [b0367] and tauB [b0366]) or (ssuB [b0933] and ssuC [b0934] and ssuA [b0936])

55. Butyrate transport via proton symport, reversible (periplasm)
   Butyrate (n-C4:0) [periplasm] + H+ [periplasm] <=> Butyrate (n-C4:0) [cytosol] + H+ [cytosol]
   Genes: atoE [b2223]

56. L-aspartate transport via ABC system (periplasm), EC 3.6.3.21
   L-Aspartate [periplasm] + ATP [cytosol] + H2O [cytosol] => ADP [cytosol] + L-Aspartate [cytosol] + H+ [cytosol] + Phosphate [cytosol]
   Genes: gltL [b0652] and gltK [b0653] and gltI [b0655] and gltJ [b0654]

57. L-aspartate transport in via proton symport (periplasm)
   L-Aspartate [periplasm] + H+ [periplasm] <=> L-Aspartate [cytosol] + H+ [cytosol]

58. Aspartate transport via proton symport (2 H) (periplasm)
   L-Aspartate [periplasm] + 2 H+ [periplasm] => L-Aspartate [cytosol] + 2 H+ [cytosol]
   Genes: dctA [b3528]

59. L-asparate transport via proton symport (3 H) (periplasm)
   L-Aspartate [periplasm] + 3 H+ [periplasm] => L-Aspartate [cytosol] + 3 H+ [cytosol]
   Genes: dcuB [b4123] or dcuA [b4138]

60. L-aspartate transport in via proton symport (periplasm)
   L-Aspartate [periplasm] + H+ [periplasm] => L-Aspartate [cytosol] + H+ [cytosol]
   Genes: gltP [b4077]

61. Cobinamide transport via ABC system (uptake, periplasm), EC 3.6.3.33
   ATP [cytosol] + Cobinamide [periplasm] + H2O [cytosol] => ADP [cytosol] + Cobinamide [cytosol] + H+ [cytosol] + Phosphate [cytosol]
   Genes: btuD [b1709] and btuF [b0158] and btuC [b1711]

62. Cob(1)alamin transport via ABC system (periplasm), EC 3.6.3.33
   ATP [cytosol] + Cob(I)alamin [periplasm] + H2O [cytosol] => ADP [cytosol] + Cob(I)alamin [cytosol] + H+ [cytosol] + Phosphate [cytosol]
   Genes: btuC [b1711] and btuD [b1709] and btuF [b0158]

63. Beta-alanine transport in via proton symport (periplasm)
   Beta-Alanine [periplasm] + H+ [periplasm] => Beta-Alanine [cytosol] + H+ [cytosol]
   Genes: cycA [b4208]

64. L-Cysteinylglycine (Cys-Gly) transport via ABC system (periplasm)
   ATP [cytosol] + Cys Gly [periplasm] + H2O [cytosol] => ADP [cytosol] + Cys Gly [cytosol] + H+ [cytosol] + Phosphate [cytosol]
   Genes: dppB [b3543] and dppF [b3540] and dppA [b3544] and dppC [b3542] and dppD [b3541]

65. Choline transport via ABC system (periplasm)
   ATP [cytosol] + Choline [periplasm] + H2O [cytosol] => ADP [cytosol] + Choline [cytosol] + H+ [cytosol] + Phosphate [cytosol]
   Genes: yehW [b2128] and osmF [b2131] and yehX [b2129] and yehY [b2130]

66. Choline transport via proton symport (periplasm)
   Choline [periplasm] + H+ [periplasm] => Choline [cytosol] + H+ [cytosol]
   Genes: betT [b0314] or yeaV [b1801]

67. Coprogen transport via ABC system (periplasm)
   ATP [cytosol] + Coprogen [periplasm] + H2O [cytosol] => ADP [cytosol] + Coprogen [cytosol] + H+ [cytosol] + Phosphate [cytosol]
   Genes: fhuB [b0153] and fhuC [b0151] and fhuD [b0152]

68. O-Acetyl-L-serine export via facilitated transport
   O-Acetyl-L-serine [cytosol] => O-Acetyl-L-serine [periplasm]
   Genes: eamB [b2578] or eamA [b1533]

69. Acetate reversible transport via proton symport (periplasm)
   Acetate [periplasm] + H+ [periplasm] <=> Acetate [cytosol] + H+ [cytosol]

70. Na+/Acetate symport (periplasm)
   Acetate [periplasm] + Sodium [periplasm] => Acetate [cytosol] + Sodium [cytosol]
   Genes: actP [b4067]

71. L-carnitine transport via ABC system (periplasm)
   ATP [cytosol] + L-Carnitine [periplasm] + H2O [cytosol] => ADP [cytosol] + L-Carnitine [cytosol] + H+ [cytosol] + Phosphate [cytosol]
   Genes: proV [b2677] and proX [b2679] and proW [b2678]

72. L-carnitine outward transport (H+ antiport)
   L-Carnitine [periplasm] + H+ [periplasm] <=> L-Carnitine [cytosol] + H+ [cytosol]
   Genes: proP [b4111]

73. Carnitine/butyrobetaine antiporter (periplasm)
   L-Carnitine [periplasm] + Gamma-butyrobetaine [cytosol] => L-Carnitine [cytosol] + Gamma-butyrobetaine [periplasm]
   Genes: caiT [b0040]

74. Cytosine transport in via proton symport (periplasm)
   Cytosine [periplasm] + H+ [periplasm] => Cytosine [cytosol] + H+ [cytosol]
   Genes: codB [b0336]

75. Crotonobetaine transport via ABC system (periplasm)
   ATP [cytosol] + Crotonobetaine [periplasm] + H2O [cytosol] => ADP [cytosol] + Crotonobetaine [cytosol] + H+ [cytosol] + Phosphate [cytosol]
   Genes: proW [b2678] and proV [b2677] and proX [b2679]

76. Cronobetaine outward transport (H+ antiport)
   Crotonobetaine [periplasm] + H+ [periplasm] <=> Crotonobetaine [cytosol] + H+ [cytosol]
   Genes: proP [b4111]

77. CO2 transporter via diffusion (periplasm)
   CO2 [periplasm] <=> CO2 [cytosol]
   Genes: none (spontaneous)

78. Adenine transport via proton symport (reversible) (periplasm)
   Adenine [periplasm] + H+ [periplasm] <=> Adenine [cytosol] + H+ [cytosol]
   Genes: xanP [b3654]

79. Cyanate transport via proton symport (periplasm)
   Cyanate [periplasm] + H+ [periplasm] => Cyanate [cytosol] + H+ [cytosol]
   Genes: cynX [b0341]

80. D-alanine transport in via proton symport (periplasm)
   D-Alanine [periplasm] + H+ [periplasm] => D-Alanine [cytosol] + H+ [cytosol]
   Genes: cycA [b4208]

81. D-cysteine uptake via ABC system (periplasm)
   ATP [cytosol] + D-Cysteine [periplasm] + H2O [cytosol] => ADP [cytosol] + D-Cysteine [cytosol] + H+ [cytosol] + Phosphate [cytosol]

82. M-diaminopimelic acid ABC transport (periplasm)
   Meso-2,6-Diaminoheptanedioate [periplasm] + ATP [cytosol] + H2O [cytosol] => Meso-2,6-Diaminoheptanedioate [cytosol] + ADP [cytosol] + H+ [cytosol] + Phosphate [cytosol]

83. Cytidine transport in via proton symport (periplasm)
   Cytidine [periplasm] + H+ [periplasm] => Cytidine [cytosol] + H+ [cytosol]
   Genes: nupG [b2964] or nupC [b2393]

84. Cytidine transport in via proton symport (periplasm)
   Cytidine [periplasm] + H+ [periplasm] <=> Cytidine [cytosol] + H+ [cytosol]
   Genes: xapB [b2406]

85. Deoxyadenosine transport in via proton symport (periplasm)
   Deoxyadenosine [periplasm] + H+ [periplasm] => Deoxyadenosine [cytosol] + H+ [cytosol]
   Genes: nupC [b2393] or nupG [b2964]

86. Deoxycytidine transport in via proton symport (periplasm)
   Deoxycytidine [periplasm] + H+ [periplasm] => Deoxycytidine [cytosol] + H+ [cytosol]
   Genes: nupG [b2964] or nupC [b2393]

87. 2-dehydro-3-deoxy-D-gluconate transport via proton symport, reversible (periplasm)
   2-Dehydro-3-deoxy-D-gluconate [periplasm] + H+ [periplasm] <=> 2-Dehydro-3-deoxy-D-gluconate [cytosol] + H+ [cytosol]
   Genes: kdgT [b3909]

88. Adenosine transport in via proton symport (periplasm)
   Adenosine [periplasm] + H+ [periplasm] => Adenosine [cytosol] + H+ [cytosol]
   Genes: nupC [b2393] or nupG [b2964]

89. Adenosine transport in via proton symport (periplasm)
   Adenosine [periplasm] + H+ [periplasm] <=> Adenosine [cytosol] + H+ [cytosol]
   Genes: xapB [b2406]

90. Deoxyguanosine transport in via proton symport (periplasm)
   Deoxyguanosine [periplasm] + H+ [periplasm] => Deoxyguanosine [cytosol] + H+ [cytosol]
   Genes: nupG [b2964]

91. Dihydroxyacetone transport via facilitated diffusion (periplasm)
   Dihydroxyacetone [periplasm] <=> Dihydroxyacetone [cytosol]

92. Adenosylcobalamin transport via ABC system (periplasm)
   Adenosylcobalamin [periplasm] + ATP [cytosol] + H2O [cytosol] => Adenosylcobalamin [cytosol] + ADP [cytosol] + H+ [cytosol] + Phosphate [cytosol]
   Genes: btuC [b1711] and btuF [b0158] and btuD [b1709]

93. D-serine transport in via proton symport (periplasm)
   H+ [periplasm] + D-Serine [periplasm] => H+ [cytosol] + D-Serine [cytosol]
   Genes: cycA [b4208]

94. Deoxyuridine transport in via proton symport (periplasm)
   Deoxyuridine [periplasm] + H+ [periplasm] => Deoxyuridine [cytosol] + H+ [cytosol]
   Genes: nupG [b2964] or nupC [b2393]

95. Deoxyinosine transport in via proton symport (periplasm)
   Deoxyinosine [periplasm] + H+ [periplasm] => Deoxyinosine [cytosol] + H+ [cytosol]
   Genes: nupG [b2964]

96. D-lactate transport via proton symport (periplasm)
   H+ [periplasm] + D-Lactate [periplasm] <=> H+ [cytosol] + D-Lactate [cytosol]
   Genes: lldP [b3603] or glcA [b2975]

97. Ethanolamine transport in via proton symport
   Ethanolamine [periplasm] + H+ [periplasm] => Ethanolamine [cytosol] + H+ [cytosol]

98. Ethanesulfonate transport via ABC system (periplasm)
   ATP [cytosol] + Ethanesulfonate [periplasm] + H2O [cytosol] => ADP [cytosol] + Ethanesulfonate [cytosol] + H+ [cytosol] + Phosphate [cytosol]
   Genes: ssuA [b0936] and ssuC [b0934] and ssuB [b0933]

99. Ethanol reversible transport via proton symport (periplasm)
   Ethanol [periplasm] + H+ [periplasm] <=> Ethanol [cytosol] + H+ [cytosol]

100. Formaldehyde transport via diffusion (periplasm)
   Formaldehyde [periplasm] <=> Formaldehyde [cytosol]
   Genes: none (spontaneous)

101. Fructose-6-phosphate transport via phosphate antiport (periplasm)
   D-Fructose 6-phosphate [periplasm] + 2 Phosphate [cytosol] => D-Fructose 6-phosphate [cytosol] + 2 Phosphate [periplasm]
   Genes: uhpT [b3666]

102. Enterochelin transport (secretion)
   Enterochelin [cytosol] + H+ [periplasm] => Enterochelin [periplasm] + H+ [cytosol]
   Genes: entS [b0591]

103. Sn-glycerol-3-phosphoserine transport via ABC system (periplasm)
   ATP [cytosol] + Glycerophosphoserine [periplasm] + H2O [cytosol] => ADP [cytosol] + Glycerophosphoserine [cytosol] + H+ [cytosol] + Phosphate [cytosol]
   Genes: ugpB [b3453] and ugpA [b3452] and ugpC [b3450] and ugpE [b3451]

104. Fructoselysine transport via proton symport (periplasm)
   Fructoselysine [periplasm] + H+ [periplasm] => Fructoselysine [cytosol] + H+ [cytosol]
   Genes: frlA [b3370]

105. D-fructuronate transport via proton symport, reversible (periplasm)
   D-Fructuronate [periplasm] + H+ [periplasm] <=> D-Fructuronate [cytosol] + H+ [cytosol]
   Genes: gntP [b4321]

106. Glucose-6-phosphate transport via phosphate antiport (periplasm)
   D-Glucose 6-phosphate [periplasm] + 2 Phosphate [cytosol] => D-Glucose 6-phosphate [cytosol] + 2 Phosphate [periplasm]
   Genes: uhpT [b3666]

107. Fructose transport via PEP:Pyr PTS (f6p generating) (periplasm)
   D-Fructose [periplasm] + Phosphoenolpyruvate [cytosol] => D-Fructose 6-phosphate [cytosol] + Pyruvate [cytosol]
   Genes: manX [b1817] and ptsI [b2416] and ptsH [b2415] and manY [b1818] and manZ [b1819]

108. D-fructose transport via PEP:Pyr PTS (periplasm)
   D-Fructose [periplasm] + Phosphoenolpyruvate [cytosol] => D-Fructose 1-phosphate [cytosol] + Pyruvate [cytosol]
   Genes: ptsI [b2416] and ptsH [b2415] and fruA [b2167] and fruB [b2169]

109. L-fucose transport via proton symport (periplasm)
   L-Fucose [periplasm] + H+ [periplasm] <=> L-Fucose [cytosol] + H+ [cytosol]
   Genes: fucP [b2801]

110. Fumarate transport via proton symport (2 H) (periplasm)
   Fumarate [periplasm] + 2 H+ [periplasm] => Fumarate [cytosol] + 2 H+ [cytosol]
   Genes: dctA [b3528]

111. Succinate:fumarate antiporter (periplasm)
   Fumarate [periplasm] + Succinate [cytosol] <=> Fumarate [cytosol] + Succinate [periplasm]
   Genes: dcuC [b0621] or dcuA [b4138] or dcuB [b4123]

112. Tartrate/succinate antiporter (periplasm)
   Succinate [cytosol] + L-tartrate [periplasm] <=> Succinate [periplasm] + L-tartrate [cytosol]
   Genes: ttdT [b3063]

113. Succinate transport via proton symport (2 H) (periplasm)
   2 H+ [periplasm] + Succinate [periplasm] => 2 H+ [cytosol] + Succinate [cytosol]
   Genes: dctA [b3528]

114. Citrate transport via succinate antiport (periplasm)
   Citrate [periplasm] + Succinate [cytosol] => Citrate [cytosol] + Succinate [periplasm]
   Genes: citT [b0612]

115. Citrate transport out via proton antiport (periplasm)
   Citrate [cytosol] + H+ [periplasm] => Citrate [periplasm] + H+ [cytosol]

116. Succintate transport via proton symport (3 H) (periplasm)
   3 H+ [periplasm] + Succinate [periplasm] => 3 H+ [cytosol] + Succinate [cytosol]
   Genes: dcuB [b4123] or dcuA [b4138]

117. Succinate transport out via proton antiport (periplasm)
   H+ [periplasm] + Succinate [cytosol] => H+ [cytosol] + Succinate [periplasm]

118. Fumarate transport via proton symport (3 H) (periplasm)
   Fumarate [periplasm] + 3 H+ [periplasm] => Fumarate [cytosol] + 3 H+ [cytosol]
   Genes: dcuB [b4123] or dcuA [b4138] or dcuC [b0621]

119. L-galactonate transport via proton symport (periplasm)
   L-Galactonate [periplasm] + H+ [periplasm] => L-Galactonate [cytosol] + H+ [cytosol]
   Genes: lgoT [b4356]

120. D-galactonate transport via proton symport (periplasm)
   D-Galactonate [periplasm] + H+ [periplasm] => D-Galactonate [cytosol] + H+ [cytosol]
   Genes: dgoT [b3691]

121. D-galactarte transport via proton symport, reversible (periplasm)
   D-Galactarate [periplasm] + H+ [periplasm] <=> D-Galactarate [cytosol] + H+ [cytosol]
   Genes: gudP [b2789] or garP [b3127]

122. Galactitol transport via PEP:Pyr PTS (periplasm)
   Galactitol [periplasm] + Phosphoenolpyruvate [cytosol] => Galactitol 1-phosphate [cytosol] + Pyruvate [cytosol]
   Genes: gatB [b2093] and ptsH [b2415] and ptsI [b2416] and gatC [b2092] and gatA [b2094]

123. Sn-glycerol-3-phosphocholine transport via ABC system (periplasm)
   ATP [cytosol] + Sn-Glycero-3-phosphocholine [periplasm] + H2O [cytosol] => ADP [cytosol] + Sn-Glycero-3-phosphocholine [cytosol] + H+ [cytosol] + Phosphate [cytosol]
   Genes: ugpB [b3453] and ugpE [b3451] and ugpC [b3450] and ugpA [b3452]

124. D-galacturonate transport via proton symport, reversible (periplasm)
   D-Galacturonate [periplasm] + H+ [periplasm] <=> D-Galacturonate [cytosol] + H+ [cytosol]
   Genes: exuT [b3093]

125. D-galactose transport via ABC system (periplasm), EC 3.6.3.17
   ATP [cytosol] + D-Galactose [periplasm] + H2O [cytosol] => ADP [cytosol] + D-Galactose [cytosol] + H+ [cytosol] + Phosphate [cytosol]
   Genes: mglA [b2149] and mglC [b2148] and mglB [b2150]

126. D-galactose transport in via proton symport (periplasm)
   D-Galactose [periplasm] + H+ [periplasm] => D-Galactose [cytosol] + H+ [cytosol]
   Genes: galP [b2943]

127. D-Glucosamine 6-phosphate transport via phosphate antiport (periplasm)
   D-Glucosamine 6-phosphate [periplasm] + 2 Phosphate [cytosol] => D-Glucosamine 6-phosphate [cytosol] + 2 Phosphate [periplasm]
   Genes: uhpT [b3666]

128. Sn-glycerol-3-phosphoethanolamine transport via ABC system (periplasm)
   ATP [cytosol] + Sn-Glycero-3-phosphoethanolamine [periplasm] + H2O [cytosol] => ADP [cytosol] + Sn-Glycero-3-phosphoethanolamine [cytosol] + H+ [cytosol] + Phosphate [cytosol]
   Genes: ugpC [b3450] and ugpA [b3452] and ugpE [b3451] and ugpB [b3453]

129. D-glucosamine transport via PEP:Pyr PTS (periplasm)
   D-Glucosamine [periplasm] + Phosphoenolpyruvate [cytosol] => D-Glucosamine 6-phosphate [cytosol] + Pyruvate [cytosol]
   Genes: manZ [b1819] and manY [b1818] and ptsI [b2416] and ptsH [b2415] and manX [b1817]

130. Sn-glycerol-3-phosphoglycerol transport via ABC system (periplasm)
   ATP [cytosol] + Glycerophosphoglycerol [periplasm] + H2O [cytosol] => ADP [cytosol] + Glycerophosphoglycerol [cytosol] + H+ [cytosol] + Phosphate [cytosol]
   Genes: ugpB [b3453] and ugpC [b3450] and ugpA [b3452] and ugpE [b3451]

131. Sn-glycerol-3-phosphoethanolamine transport via ABC system (periplasm)
   ATP [cytosol] + Sn-Glycero-3-phospho-1-inositol [periplasm] + H2O [cytosol] => ADP [cytosol] + Sn-Glycero-3-phospho-1-inositol [cytosol] + H+ [cytosol] + Phosphate [cytosol]
   Genes: ugpB [b3453] and ugpE [b3451] and ugpC [b3450] and ugpA [b3452]

132. D-glucuronate transport via proton symport, reversible (periplasm)
   D-Glucuronate [periplasm] + H+ [periplasm] <=> D-Glucuronate [cytosol] + H+ [cytosol]
   Genes: exuT [b3093] or kdgT [b3909]

133. D-glucose transport via ABC system (periplasm), EC 3.6.3.17
   ATP [cytosol] + D-Glucose [periplasm] + H2O [cytosol] => ADP [cytosol] + D-Glucose [cytosol] + H+ [cytosol] + Phosphate [cytosol]
   Genes: mglB [b2150] and mglA [b2149] and mglC [b2148]

134. D-glucose transport via PEP:Pyr PTS (periplasm)
   D-Glucose [periplasm] + Phosphoenolpyruvate [cytosol] => D-Glucose 6-phosphate [cytosol] + Pyruvate [cytosol]
   Genes: (manX [b1817] and ptsI [b2416] and ptsH [b2415] and manZ [b1819] and manY [b1818]) or (crr [b2417] and ptsI [b2416] and ptsH [b2415] and ptsG [b1101]) or (ptsH [b2415] and ptsI [b2416] and crr [b2417] and malX [b1621])

135. D-glucose transport in via proton symport (periplasm)
   D-Glucose [periplasm] + H+ [periplasm] => D-Glucose [cytosol] + H+ [cytosol]
   Genes: galP [b2943]

136. L-glutamine transport via ABC system (periplasm), EC 3.6.3.21
   ATP [cytosol] + L-Glutamine [periplasm] + H2O [cytosol] => ADP [cytosol] + L-Glutamine [cytosol] + H+ [cytosol] + Phosphate [cytosol]
   Genes: glnQ [b0809] and glnH [b0811] and glnP [b0810]

137. D-gluconate transport via proton symport, reversible (periplasm)
   D-Gluconate [periplasm] + H+ [periplasm] <=> D-Gluconate [cytosol] + H+ [cytosol]
   Genes: gntP [b4321] or gntU [b4476] or gntT [b3415] or idnT [b4265]

138. D-glucarate transport via proton symport, reversible (periplasm)
   D-Glucarate [periplasm] + H+ [periplasm] <=> D-Glucarate [cytosol] + H+ [cytosol]
   Genes: gudP [b2789] or garP [b3127]

139. L-glutamate transport via ABC system (periplasm), EC 3.6.3.21
   ATP [cytosol] + L-Glutamate [periplasm] + H2O [cytosol] => ADP [cytosol] + L-Glutamate [cytosol] + H+ [cytosol] + Phosphate [cytosol]
   Genes: gltL [b0652] and gltK [b0653] and gltI [b0655] and gltJ [b0654]

140. 4-aminobutyrate/glutamate antiport (periplasm)
   4-Aminobutanoate [cytosol] + L-Glutamate [periplasm] <=> 4-Aminobutanoate [periplasm] + L-Glutamate [cytosol]
   Genes: gadC [b1492]

141. 4-aminobutyrate transport in via proton symport (periplasm)
   4-Aminobutanoate [periplasm] + H+ [periplasm] => 4-Aminobutanoate [cytosol] + H+ [cytosol]
   Genes: gabP [b2663]

142. L-glutamate transport via proton symport, reversible (periplasm)
   L-Glutamate [periplasm] + H+ [periplasm] <=> L-Glutamate [cytosol] + H+ [cytosol]
   Genes: gltP [b4077]

143. Na+/glutamate symport (periplasm)
   L-Glutamate [periplasm] + Sodium [periplasm] => L-Glutamate [cytosol] + Sodium [cytosol]
   Genes: gltS [b3653]

144. Glyceraldehyde facilitated diffusion (periplasm)
   D-Glyceraldehyde [periplasm] <=> D-Glyceraldehyde [cytosol]
   Genes: glpF [b3927]

145. Glycine betaine transport via ABC system (periplasm)
   ATP [cytosol] + Glycine betaine [periplasm] + H2O [cytosol] => ADP [cytosol] + Glycine betaine [cytosol] + H+ [cytosol] + Phosphate [cytosol]
   Genes: osmF [b2131] and yehW [b2128] and yehY [b2130] and yehX [b2129]

146. Glycine betaine transport via proton symport (periplasm)
   Glycine betaine [periplasm] + H+ [periplasm] => Glycine betaine [cytosol] + H+ [cytosol]
   Genes: yeaV [b1801]

147. Sn-Glycerol 3-phosphate transport via ABC system (periplasm), EC 3.6.3.20
   ATP [cytosol] + Glycerol 3-phosphate [periplasm] + H2O [cytosol] => ADP [cytosol] + Glycerol 3-phosphate [cytosol] + H+ [cytosol] + Phosphate [cytosol]
   Genes: ugpC [b3450] and ugpA [b3452] and ugpE [b3451] and ugpB [b3453]

148. Glycerol-3-phosphate : phosphate antiporter (periplasm)
   Glycerol 3-phosphate [periplasm] + Phosphate [cytosol] => Glycerol 3-phosphate [cytosol] + Phosphate [periplasm]
   Genes: glpT [b2240]

149. D-glycerate transport via proton symport, reversible (periplasm)
   (R)-Glycerate [periplasm] + H+ [periplasm] <=> (R)-Glycerate [cytosol] + H+ [cytosol]
   Genes: gudP [b2789] or garP [b3127]

150. Glycolate transport via proton symport, reversible (periplasm)
   Glycolate [periplasm] + H+ [periplasm] <=> Glycolate [cytosol] + H+ [cytosol]
   Genes: glcA [b2975] or lldP [b3603]

151. Glycolate transport via sodium symport (periplasm)
   Glycolate [periplasm] + Sodium [periplasm] => Glycolate [cytosol] + Sodium [cytosol]
   Genes: actP [b4067]

152. Guanosine transport in via proton symport (periplasm)
   Guanosine [periplasm] + H+ [periplasm] => Guanosine [cytosol] + H+ [cytosol]
   Genes: nupG [b2964]

153. Glycerol transport via channel (periplasm)
   Glycerol [cytosol] <=> Glycerol [periplasm]
   Genes: glpF [b3927] (can also be spontaneous)

154. Glycine transport in via proton symport (periplasm)
   Glycine [periplasm] + H+ [periplasm] => Glycine [cytosol] + H+ [cytosol]
   Genes: cycA [b4208] or yeaV [b1801]

155. Glycine transport in via proton symport (periplasm)
   Glycine [periplasm] + H+ [periplasm] <=> Glycine [cytosol] + H+ [cytosol]

156. Glycine transport in via sodium symport (periplasm)
   Glycine [periplasm] + Sodium [periplasm] => Glycine [cytosol] + Sodium [cytosol]
   Genes: yaaJ [b0007]

157. Guanine transport in via proton symport (periplasm)
   Guanine [periplasm] + H+ [periplasm] => Guanine [cytosol] + H+ [cytosol]
   Genes: xanP [b3654]

158. Guanine transport via diffusion (periplasm)
   Guanine [periplasm] <=> Guanine [cytosol]

159. H2O transport via diffusion (periplasm)
   H2O [periplasm] <=> H2O [cytosol]
   Genes: aqpZ [b0875] (can also be spontaneous)

160. H2s transport (periplasm)
   Hydrogen sulfide [cytosol] => Hydrogen sulfide [periplasm]
   Genes: none (spontaneous)

161. Hydrogen transport diffusion (periplasm)
   Hydrogen [periplasm] <=> Hydrogen [cytosol]
   Genes: none (spontaneous)

162. L-histidine transport via ABC system (periplasm), EC 3.6.3.21
   ATP [cytosol] + H2O [cytosol] + L-Histidine [periplasm] => ADP [cytosol] + H+ [cytosol] + L-Histidine [cytosol] + Phosphate [cytosol]
   Genes: hisJ [b2309] and hisP [b2306] and hisQ [b2308] and hisM [b2307]

163. L-histidine reversible transport via proton symport (periplasm)
   H+ [periplasm] + L-Histidine [periplasm] <=> H+ [cytosol] + L-Histidine [cytosol]
   Genes: aroP [b0112]

164. 3-hydroxycinnamic acid transport via proton symport, reversible (periplasm)
   3-hydroxycinnamic acid [periplasm] + H+ [periplasm] <=> 3-hydroxycinnamic acid [cytosol] + H+ [cytosol]
   Genes: mhpT [b0353]